Reaction: ATP + H2O + Hematin <-> ADP + Phosphate + H+ + Hematin (SABIO-RK)

Homo sapiens: ABC-type heme transporter (EC 7.6.2.5), ABCB6 (Q9NP58). Source: Cryo-electron microscopy structure of human ABCB6 transporter (PMID 33007128).
  Hematin + ATP + H2O => ADP + Hematin + Phosphate + H+; cofactor Reduced glutathione; recombinant; 37 °C; concentration(ATP) 0.002 M, concentration(Reduced glutathione) 0.001 M, concentration(Hematin) 0 to 4e-05 M, concentration(unknown compound) 0.1 mg/ml, Km(Hematin) 6e-07 ± 1.4e-07 M